Mesaconitine
KEGG compound C08698

Properties
Formula: C33H45NO11
Exact mass: 631.2993
Mol weight: 631.71

Classification
Phytochemical compounds > Alkaloids > Alkaloids derived by amination reactions > Terpenoid alkaloids
Natural toxins > Phytotoxins > Terpenoids > Diterpenoids

Cross-references
CAS: 2752-64-9
PubChem: 10891
KNApSAcK: C00001654 C00028576
NIKKAJI: J66.879F
